Compound: IV2Fuc,III4Fuc-Lc4Cer
KEGG compound C22482
Also called: Leb glycolipid; Fuc-alpha1->4(Fuc-alpha1->2Gal-beta1->3)GlcNAc-beta1->3LacCer; Fuc-alpha1->4(Fuc-alpha1->2Gal-beta1->3)GlcNAc-beta1->3Gal-beta1->4Glc-beta1->1'Cer

## Properties
* Formula: C57H99N2O31R

## Pathways
* Glycosphingolipid biosynthesis - lacto and neolacto series (map00601)
* Metabolic pathways (map01100)

## Networks
* Blood group carbohydrate antigen biosynthesis (nt06035)

## Comment
* Same as: G00045

## Cross-references
* PubChem: 497619841
